Organism: Homo sapiens

Complexes listed under this subunit:
1. [this subunit] x6 [PDB; PDB:7mnn, PDB:7mnk, PDB:4i9y, PDB:7mnm, PDB:7mnl, PDB:7mno, PDB:7mnj]

Subunit: RANBP2